Imd pathway

Organism: Drosophila melanogaster
Source: Reactome R-DME-209459

Parent pathway: Drosophila signaling pathways
Contains the pathways:
- Activation of the IkappaB kinase complex, KEY:IRD5 dimer:KEY (followed by: Formation of the cytosolic BSK 'scaffolding complex'; Catalytic processing of the nuclear factor, REL)
- Formation of the cytosolic BSK 'scaffolding complex' (followed by: Formation of the nuclear AP-1 transcription factor 'scaffolding complex')
- Formation of the nuclear AP-1 transcription factor 'scaffolding complex' (followed by: Transcriptional activtion by AP-1 transcription factor)
- Transcriptional activtion by AP-1 transcription factor
- Formation of the PGN:PGRP-LC/LE receptor 'signalling complex' (followed by: Catalytic processing of the nuclear factor, REL)
- Catalytic processing of the nuclear factor, REL (followed by: Transcriptional activtion and repression of REL-68 target genes)
- Transcriptional activtion and repression of REL-68 target genes

The Imd pathway mediates the response of Drosophila to the presence of diaminopimelic acid-type peptidoglycan (DAP-PGN) found in all Gram negative and many Gram positive bacteria, over lysine-type PGN found in Gram positive bacteria. It operates in the fat-body and hemocytes in response to a systemic infection and is activated upon recognition of DAP-PGN by the PGRP-LC/LE receptors, which leads to activation of the NFkappaB-like transactivator Relish (REL). Elements regulated by the pathway during a systemic infection have been identified by microarray and include a large set of antibacterial peptides genes (De Gregorio et al., 2002; Boutros et al., 2002). In addition, the Imd pathway plays an important role in the relationship many epithelia have with the external world, where it mediates the local inducible immune response (Tzou et al., 2000; Zaidman-Remy et al., 2006). The canonical component of the Imd pathway contains: PGRP-LC (Gottar et al., 2002; Choe et al., 2002; Ramet et al., 2002), IMD (Georgel et al., 2001), DFADD (BG4) (Leulier et al., 2002; Naitza et al., 2002), DREDD (Leulier et al., 2000), REL (Hedengren et al., 1999), Kenny (KEY) and IRD5 (Silverman et al., 2000; Rutschmann et al., 2000; Lu et al., 2001), TAK1 (Vidal et al., 2001; Silverman et al., 2003), TAB2 (Gesellchen et al., 2005; Kleino et al., 2005; Zhuang et al., 2006), Inhibitor of apoptosis 2 (IAP2) (Gesellchen et al., 2005; Kleino et al., 2005; Leulier et al., 2006). Flies lacking these genes are viable but are highly susceptible to Gram negative bacterial infection (Lemaitre et al., 1995). It is not clear if this pathway plays another role beside immunity but overactivation of the Imd pathway induces strong lethality due to apoptosis (Georgel et al., 2001). It should also be noted that the Imd pathway is present and functional in almost all epithelial cells. However, the responses in these tissues are not identical to those observed in the fat body (or in cell culture). In particular, the outputs of Imd signalling are significantly modified in the gut. During Imd signalling in the gut, gene targets producing PGN-digesting PGRP-LB and -SC proteins are expressed but other REL target genes, especially the AMP genes are mostly silent.
In response to infection by Gram-negative bacteria the Imd pathway of the innate immunity response is activated. DAP-PGNs, found on Gram-negative bacteria, are recognised and bind to the PGRP-LC receptor at the plasma membrane or intracellularly bind to the PGRP-LE receptor. This causes the receptor to dimerise/multimerise and activate resulting in the recruitment of the adaptor proteins IMD and DFADD (BG4) along with the caspase 8 orthologue DREDD. Meanwhile, the Ser/Thr MAPK kinase kinase, TAK1 and its partner TAB2 are activated possibly through the IAP2:Bendless (BEN):UEV1a ubiquitin E3 ligase complex. TAK1 and TAB2, in turn phosphorylate the IKKbeta orthologue IRD5. Activated IRD5, in complex with IKKgamma orthologue Kenny (KEY), phosphorylates the NFkappaB orthologue Relish (REL). REL consists of an N-terminal nuclear factor containing domain (REL-68) and an inhibitory C-terminal domain (REL-49) responsible for anchoring REL in the cytoplasm. REL is then cleaved by the caspase, DREDD, releasing the N-terminal domain REL-68. This translocates to the nucleus where it is able to activate transcription of genes encoding antimicrobial peptides.
In addition to being a key component of the Imd pathway, TAK1 kinase is involved in triggering a JNK kinase signalling cascade, starting with the phosphorylation of the JNKK, Hemipterous (HEP). This binds to a scaffolding protein, Connector of kinase to AP-1 (CKA), bringing into close proximity the JNK protein, Basket (BSK) which is phosphorylated by HEP. CKA is also phosphorylated which results in the dissociation of BSK which translocates to the nucleus. Here it binds with a nuclear-residing CKA molecule which additionally recruits the AP-1 transcription factor consisting of the c-Jun orthologue, JRA, and the c-Fos orthologue, Kayak (KAY). BSK may phosphorylate both JRA and KAY which dissociate from CKA and activate transcription of genes involved in the early immune response thought to be involved in wound repair and stress mechanisms. Additionally, the gene responsible for encoding the phosphatase Puckered (PUC) is activated which is responsible for dephosphorylating BSK, an example of a negative regulatory loop.
The Imd pathway mediates the immune response against Gram-negative bacteria infection. During immune challenge, the JNK pathway is activated prior to the activation of the Imd pathway. This early immune response does not require REL activity, in fact, it has been proposed that the main target of the JNK pathway activation, the AP-1 transcription factor, inhibits the activation of REL dependent genes. However, once REL is activated the early response is terminated and a sustained immune response of the Imd pathway is active.
In addition to these core components, many new gene products have been linked to the Imd pathway but their function have not been fully established:
- Amidase PGRPs: Recently, it has been shown that the Imd pathway is down-regulated by the amidase PGRPs, PGRP-LB and PGRP-SC1. They exert their action extracellularly by scavenging peptidoglycan into non-immune stimulatory fragments.
- PGRP-LE: PGRP-LE participates with PGRP-LC in the sensing of DAP-PGN and may play a role in the sensing of monomeric PGN in the cytosol.
- PGRP-LF: PGRP-LF appears to block PGRP-LC-mediated activation of the Imd/JNK pathway possibly by interaction with PGRP-LC at the plasma membrane or by sequestering PGN away from PGRP-LC (Maillet et al., 2008).
- Negative regulators of the Imd pathway: CASPAR, Plenty of SH3s (POSH).
- SCF complex components may be involved in the processing of REL: SKPA, Cullin1 (LIN19), and Slimb (SLMB) (Khush et al., 2002).
- Components of the ubiquitin E3 ligase complex: Bendless (BEN) and UEV1A (Zhou et al., 2005).
- JNK: The Imd pathway can activate the JNK pathway, through the JNKK Hemipterous (HEP), at the level of TAK1 (Boutros et al., 2002; Silverman et al., 2003).
- Nuclear factor Akirin (aka Bhringi (BHR)) (Goto et al., 2008) and GATA zinc finger transcription factor, Serpent (SRP) (Senger et al., 2004) synergize with Relish (REL) and activate transcription.
Evidence (PubMed): 16618604, 11114385, 14698227, 15760446, 11269502, 12433364, 14731391, 16081424, 11156609, 17948019, 16485032, 17072324, 7568155, 14519762, 18474356, 12147138, 15704176, 16697918, 11402332, 15199954, 11018014, 17362201, 11912488, 17417689, 10619029, 16163390, 11485985, 15229471, 11017107, 15797509, 14603309, 18066067, 16311020, 12401167, 11872802, 12431377, 12123572, 11703941, 11057897, 12032070, 11912489, 17201680, 16170305, 16894030

Steps in order:

Step 1. Phosphorylated BSK kinase is dephosphorylated and deactivated by PUC phosphatase
The JUN kinase phosphatase Puckered (PUC) dephosphorylates and consequently deactivates the phosphorylated Basket (BSK) kinase. The gene that encodes PUC is a target of the AP-1 transcription factor making this interaction part of a regulatory negative feedback loop.
Inputs: Phospho BSK
Outputs: BSK + 2 Pi
Compartment: cytosol
Catalysed by: PUC, JUN kinase phosphatase activity (EC 3.1.3)
Where:
  Phospho BSK: with O-phospho-L-threonine at 181, O4'-phospho-L-tyrosine at 183
Evidence (PubMed): 9472024
Follows, from another pathway: Phosphorylated BSK kinase dissociates from CKA scaffolding protein (in Formation of the cytosolic BSK 'scaffolding complex')
Leads on, in another pathway, to: Scaffolding protein CKA binds BSK and phosphorylated HEP kinases (in Formation of the cytosolic BSK 'scaffolding complex')

Genes (sub-pathways included) (26): Cka, Diap2, Dredd, Dsp1, Fadd, Gcn5, HDAC1, IKKbeta, Jra, PGRP-LC, PGRP-LE, Rel, RpL40, RpS27A, Stat92E, Tab2, Tak1, Ubi-p63E, Uev1A, ben, bsk, hep, imd, kay, key, puc